Reactions and enzymes of one metabolic pathway
1. (-)-indolactam V + geranyl diphosphate = lyngbyatoxin A + diphosphate
   enzyme:  (EC 2.5.1)
   note: natural substrates
   ids: MetaCyc RXN-17002
2. N-methyl-L-valyl-L-tryptophanol + dioxygen + reduced ferredoxin [iron-sulfur] cluster + H+ = (-)-indolactam V + H2O + oxidized ferredoxin [iron-sulfur] cluster
   enzyme:  (EC 1.14.19)
   note: natural substrates, generic, protein
   ids: MetaCyc RXN-17003
3. lyngbyatoxin A + NADPH + dioxygen + H+ = lyngbyatoxin B + H2O + NADP+
   enzyme:  (EC 1.14.13)
   note: natural substrates
   ids: MetaCyc RXN-17005
4. lyngbyatoxin A + dioxygen + NADPH + H+ = lyngbyatoxin C + H2O + NADP+
   enzyme:  (EC 1.14.13)
   note: natural substrates
   ids: MetaCyc RXN-17006
5. L-valine + L-tryptophan + L-methionine + NADPH + H+ = N-methyl-L-valyl-L-tryptophanol + L-homocysteine + H2O + NADP+
   enzyme:  (EC 2.3.1)
   note: natural substrates
   ids: MetaCyc RXN-17004
Gene names in square brackets are Swiss-Prot proteins with that EC number.

Pathway: lyngbyatoxin biosynthesis (MetaCyc pathway; reactions matched in BKMS-react)